Complex: Interleukin-26 receptor-ligand complex
Organism: Homo sapiens
Complex Portal accession: CPX-10316
Also called: AK155-IL20RA-IL10RB complex; IL26-IL20RA-CRFB4 complex; IL26-IL20RA-D21S58 complex; IL26-IL20RA-D21S66 complex

Receptor-cytokine complex thought to function both as a driver and an effector of inflammation. IL26 binding to its receptor complex induces JAK1/TYK2 signalling leading to activation of STAT1/STAT3. Monomeric and dimeric IL26 are both functional, but are thought to differ in their ability to activate epithelial cells and monocytes, as well as in their binding locations to form the functional receptor-ligand complex. Primarily secreted by pathogenic T helper 1 (Th1), Th17 and CD4+ cells, IL26 activity is restricted by the expression of its receptor IL20R1 to epithelial cells and some myeloid cells. The inability of immune cells to express IL20R1 is thought to lend IL26 to alternative ways (CPX-10317) to mediate its proinflammatory effects in IL20R1-negative cells. IL26 is considered to be a master regulator of inflammation but one that could also be a catalyst for driving chronic inflammatory disorders. In addition to the proinflammatory effects it mediates, IL26 functions as a kinocidin or antimicrobial protein (AMP) with strong antimicrobial and bactericidal effects, particularly on Gram-positive bacteria, through its capacity to form pores in bacterial membranes.

Properties: IL26 binds to IL20R1 but both receptor chains are required for signalling.

Gene Ontology: inflammatory response (GO:0006954); receptor complex (GO:0043235); cytokine receptor activity (GO:0004896); cell surface receptor signaling pathway via JAK-STAT (GO:0007259)

Components:
1. IL10RB (Interleukin-10 receptor subunit beta, UniProt Q08334)
2. IL26 (Interleukin-26, UniProt Q9NPH9)
3. IL20RA (Interleukin-20 receptor subunit alpha, UniProt Q9UHF4)

Evidence: biological system reconstruction evidence based on inference from background scientific knowledge used in manual assertion (ECO:0005547)
References: PMID 30809226, PMID 37391412, PMID 34733265, PMID 23055831